# hsa-miR-3151-3p
Organism: Homo sapiens
Identifier: MIMAT0027026

Regulation collected from pathway and interaction resources:
- RELA (Transcription factor p65) induces transcription of hsa-miR-3151-3p [TransmiR; PMID 24736457]
- SP1 (Transcription factor Sp1) induces transcription of hsa-miR-3151-3p [TransmiR; PMID 24736457]